Targeting BRAF and RAS in Colorectal Cancer
Targeting BRAF and RAS in Colorectal Cancer. Helene Bellio, et al. Cancers (Basel). 2021 May;13(9):2201. PMC8124706, F1

Schematic diagram of the ERK/MAKP signaling pathway in colorectal cancer. Initiation with an extracellular stimulus, EGFR ligand, which binds to and activates the EGFR receptor on the cell membrane. Downstream activation of RAS, RAF, and MEK, in that order, converges in the activation of the ERK1/2 transcription factor activator. This pathway ultimately induces cell proliferation, apoptosis, differentiation, angiogenesis, and metastases.

Candidate Homo sapiens genes, from OCR of the figure and alias matching: EGFR, GRB2, SOS1, MYC, JUN
